Sir2p and condensin regulate mating-type switching
GO-CAM causal activity model. Organism: Saccharomyces cerevisiae S288C.
Gene products: CPX-1869, SIR2

Activities:
1. histone deacetylase activity, NAD-dependent, enabled by SIR2 [direct assay: PMID 10811920]
   occurs in: chromatin silencing complex [PMID 9122169]
   part of: regulation of mating type switching [PMID 31461456]
2. activity of CPX-1869 [direct assay: PMID 31461456]
   is causally upstream of or within regulation of mating type switching [direct assay: PMID 31461456]